Signaling Pathways in Leukemic Stem Cells
Signaling Pathways in Leukemic Stem Cells. Lindsay Gurska, et al. Adv Exp Med Biol. ;1143:1-39. PMC7249489, Figure 5:

Upon binding of one of the three TGFβ ligands (TGFβ1, TGFβ2, TGFβ3) to the type II TβRII receptor expressed on the cell surface of the HSC or LSC, TβRII multimerizes with a nearby type I TβRI receptor. Multimerization subsequently phosphorylates and activates the TβRI receptor. In the canonical TGFβ signaling pathway, one of the receptor-mediated SMAD transcription factors (R-SMAD 1, 2, 3, 5, 8) binds to the activated TβRI receptor via an adaptor molecule, thereby phosphorylating the R-SMAD. The activated R-SMAD dissociates with the TβRI receptor and binds to SMAD 4 in the cytosol. The heterodimeric R-SMAD/SMAD 4 complex is now able to translocate into the nucleus to turn on the transcription of TGFβ target genes such as p57Kip2. Canonical SMAD-dependent signaling can be inhibited by the inhibitory SMADs (SMAD 6 and 7), which function by either (1) dephosphorylating or recruiting the proteasomal E3 ligases to the TβRI receptor, or (2) competitively binding to SMAD 4. SMAD-independent signaling has also been characterized, as the activated TβRI receptor can activate the MAPK pathway and subsequent ERK, JNK, and/or p38 signaling pathways.

Possible Homo sapiens genes, matched automatically to the figure's text: TGFB1, TGFB2, TGFB3
